Organism: Saccharomyces cerevisiae
Category: Protein Pathway / Kinase Signaling; Stress-Activated Signaling; Cellular Response

Description:
Stress-activated protein kinase pathways in Saccharomyces. The HOG1 MAPK pathway is controlled by two separate osmosensors, SLN1 and SHO1. Sln1 is activated in low osmolarity, thus repressing Ssk1 by phosphorylating it. Ssk1 is in charge of activating Ssk2/22 which in turn activates Pbs2 and in turn activates Hog1. SHO1 is activated during high osmolarity, resulting in Ste11 being activated, which in turn activates Pbs2 and activates Hog1. Ptp2 and Ptp3 negatively regulates Hog1.

Proteins:
Mitogen-activated protein kinase HOG1 (HOG1, P32485); Osmolarity two-component system protein SSK1 (SSK1, Q07084); Tyrosine-protein phosphatase 1 (PTP1, P25044); Tyrosine-protein phosphatase 2 (PTP2, P29461); Serine/threonine-protein kinase SSK22 (SSK22, P25390); MAP kinase kinase kinase SSK2 (SSK2, P53599); MAP kinase kinase PBS2 (PBS2, P08018); Osmosensing histidine protein kinase SLN1 (SLN1, P39928)

Regulation:
Phosphorylated Osmolarity two-component system protein SSK1 (SSK1) activates (+) Serine/threonine-protein kinase SSK22 (SSK22)
MAP kinase kinase PBS2 (PBS2) activates (+) Mitogen-activated protein kinase HOG1 (HOG1)
Phosphorylated MAP kinase kinase kinase SSK2 (SSK2) activates (+) MAP kinase kinase PBS2 (PBS2)
Tyrosine-protein phosphatase (PTP1, PTP2)  inhibits (-) Mitogen-activated protein kinase HOG1 (HOG1)
Osmosensing histidine protein kinase SLN1 (SLN1) inhibits (-) Phosphorylated Osmolarity two-component system protein SSK1 (SSK1)
Serine/threonine-protein kinase SSK22 (SSK22) activates (+) MAP kinase kinase PBS2 (PBS2)
Phosphorylated Osmolarity two-component system protein SSK1 (SSK1) activates (+) Phosphorylated MAP kinase kinase kinase SSK2 (SSK2)

References:
PMID 9797451, PMID 8808622, PMID 14665464, PMID 14656441, PMID 15628880, PMID 10512701, PMID 7624781, PMID 9169868, PMID 24374639, PMID 8183345, PMID 9169871, PMID 1577774, PMID 1549598, PMID 1452018, PMID 1649172, PMID 9169867, PMID 9090053, PMID 9032256, PMID 7681220, PMID 1479360, PMID 3039511

Pathway: Stress-Activated Signalling Pathways: Low Osmolarity (SMP0002410, PW002515)